# hsa-miR-411-5p

Organism: Homo sapiens
Source: DIANA-TarBase

Experimentally supported targets (39):
- FOXK1 (forkhead box K1)
- EYA4 (EYA transcriptional coactivator and phosphatase 4)
- SERPINB2 (serpin family B member 2)
- MAP1B (microtubule associated protein 1B)
- RASSF8 (Ras association domain family member 8)
- SLC25A3 (solute carrier family 25 member 3)
- PIK3CB (phosphatidylinositol-4,5-bisphosphate 3-kinase catalytic subunit beta)
- BIRC3 (baculoviral IAP repeat containing 3)
- ACKR3 (atypical chemokine receptor 3)
- PDGFRA (platelet derived growth factor receptor alpha)
- IFI30 (IFI30 lysosomal thiol reductase)
- AHNAK (AHNAK nucleoprotein)
- BAZ2A (bromodomain adjacent to zinc finger domain 2A)
- AMPD3 (adenosine monophosphate deaminase 3)
- POLR2A (RNA polymerase II subunit A)
- FARSA (phenylalanyl-tRNA synthetase subunit alpha)
- CCND1 (cyclin D1)
- ASMTL (acetylserotonin O-methyltransferase like)
- DOCK11 (dedicator of cytokinesis 11)
- APOLD1 (apolipoprotein L domain containing 1)
- FSTL1 (follistatin like 1)
- SOD2 (superoxide dismutase 2)
- UPF1 (UPF1 RNA helicase and ATPase)
- FGF2 (fibroblast growth factor 2)
- CEBPB (CCAAT enhancer binding protein beta)
- NIBAN2 (niban apoptosis regulator 2)
- SGO2 (shugoshin 2)
- HNRNPA1 (heterogeneous nuclear ribonucleoprotein A1)
- TMED3 (transmembrane p24 trafficking protein 3)
- FOXK2 (forkhead box K2)
- PEG10 (paternally expressed 10)
- SMURF2 (SMAD specific E3 ubiquitin protein ligase 2)
- PRKDC (protein kinase, DNA-activated, catalytic subunit)
- FBXL5 (F-box and leucine rich repeat protein 5)
- PTGES (prostaglandin E synthase)
- CYBRD1 (cytochrome b reductase 1)
- KANSL3 (KAT8 regulatory NSL complex subunit 3)
- FST (follistatin)
- NCOA1 (nuclear receptor coactivator 1)
